NRG/ErbB signaling and downstream signaling pathway
Neuregulins in Neurodegenerative Diseases. Guan-yong Ou, et al. Front Aging Neurosci. 2021;13:662474. PMC8064692, F2

NRG/ErbB signaling and downstream signaling pathway. The NRG1–4 ligand interaction with ErbB1–4 increases their affinity and induces homodimerization and heterodimerization of ErbB1–4, thus activating the tyrosine kinase domain and allowing the phosphorylated activation of ErbB receptorsin the cytoplasmic region. These processes regulate multiple intercellular signal transduction and participate in a wide range of biological processes in the nervous system.

Candidate Homo sapiens genes, from OCR of the figure and alias matching: TGFA, EGF, HBEGF, NRG3, NRG4, NRG2, SHE, GRB2, CBL, BAD, MTOR, ERBB2, ERBB3, ERBB4
